Tricarboxylic acid (TCA) cycle

Organism: Toxoplasma gondii ME49
Source: Library of Apicomplexan Metabolic Pathways (LAMP)

Tricarboxylic acid cycle also called citrate cycle and Krebs cycle is the third step in aerobic respiration. In eukaryotes, this process takes place in the mitochondrial matrix. It utilises acetyl-CoA from pyruvate oxidation or fatty acid/protein degradation as substrate. In addition, each cycle utilises 2 H2O molecules and generates CO2 and coenzyme-A. This is a cycle of eight enzymes catalysing nine reactions where oxaloacetate, which reacts with acetyl-CoA in the first step, is replenished in the last step. The reverse of this cycle called reverse or reductive Krebs cycle also occurs in some bacteria which utilises CO2 and H2O to synthesise carbon compounds.
Genes for all the enzymes of this pathway are present in the Toxoplasma gondii genome and all these enzymes are targeted to mitochondrion (either experimentally or bioinformatics predictions) [1, 2]. There are no evidence or predictions available for two out of three citrate synthase isoenzymes (one with 2.3.3.1 and other with 2.3.3.8 annotations), although the third enzyme (2.3.3.1 annotation) is experimentally verified to be localised to mitochondrion. The only enzyme which is present in T. gondii and absent in Plasmodium falciparum is 2.3.3.8. Although, malate dehydrogenase (1.1.1.37) is localised to mitochondrion in T. gondii, it is localised to cytosol in P. falciparum [3] and malate-quinone oxidoreductase (1.1.99.16), which is shown to be targeted to mitochondrion in Plasmodium yoelii yoelii [4] is annotated to TCA cycle in MPMP.
Although P. falciparum has all the enzymes of the TCA cycle, it has been suggested that at least the asexual stages does not require TCA cycle for energy generation [5] and depends on glycolysis and fermentation alone for energy needs [6]. One of the experimental evidence in support of this is the absence of 2-oxoglutarate dehydrogenase activity and the presence of CO2-fixation activities in the erythrocyte stages of P. falciparum [7]. In addition, the isocitrate dehydrogenase uses NADP+ as cofactor [8] and gene identified in the P. falciparum genome is NADP+-dependent isocitrate dehydrogenase. As seen in pyruvate metabolism pathway, the pyruvate dehydrogenase is localised to apicoplast and there is no direct link between glycolysis and Krebs cycle. The enzymes which catalyse oxidation of fatty acids into acetyl-CoA are also absent. Although enzymes of keto-acid dehydrogenase complex, which catalyse the branched chain amino acids degradation, are present (http://sites.huji.ac.il/malaria/maps/LeuIsoValmetpath.html), the downstream enzymes which leads to acetyl-CoA generation are missing. However, the stages in mosquito gut and salivary glands may depend also on Krebs cycle due to reduced glucose availability. There are evidence available for increased expression of genes encoding several TCA cycle enzymes in sporozoites [9]. The proteomics studies also revealed about the upregulation of many enzymes in ookinates compared to asexual stages [10].
Although the pyruvate dehydrogenase complex is present in T. gondii apicoplast [11], the presence of complete pathways which catalyse generation of acetyl-CoA from fatty acids (fatty acid recycling and degradation) and branched chain amino acids (leucine, isoleucine and valine metabolism) suggests possible sources of acetyl-coA for Krebs cycle. This also suggests possible role of Krebs cycle in energy generation in at least some life cycle stages of T. gondii. The comparative expression analysis of the TCA cycle enzymes from tachyzoites and early bradyzoites showed similar mRNA levels in both stages [11]. It should be noted that expression levels in sexual stages were not compared. The presence of anaplerotic enzymes which replenish oxaloacetate such as pyruvate carboxylase and PEP carboxykinase (pyruvate metabolism) suggests that Krebs cycle also has a role in biosynthetic pathways. Recent metabolic prfiling studies by MacRae et al showed that glucose is catabolised through a complete functional TCA cycle in intracellular and egressed tachyzoites [12].

Sources and fates of metabolites:
- substrate CoA, from Pantothenate and CoA biosynthesis
- product Malate, used in Host
- substrate Glutamate, from Glutamate metabolism
- product Acetyl-CoA, used in Pyruvate metabolism, Tricarboxylic acid (TCA) cycle, Fatty acid elongation in the cytosol, Fatty acid elongation in the ER
- substrate 2-oxoglutarate, from Pyruvate metabolism
- substrate Succinate, from 2-methylcitrate cycle

Enzymes:
- Malate dehydrogenase; EC Number: 1.1.1.37; Gene id: TGME49_318430; Protein localisation: Mitochondrion; Localisation data source: Apiloc
- Isocitrate dehydrogenase (ICDH2); EC Number: 1.1.1.42; Gene id: TGME49_313140; Protein localisation: Mitochondrion; Localisation data source: Apiloc; Previous publication
- Malate dehydrogenase (malate-quinone oxidoreductase); EC Number: 1.1.99.16 (Entry changed to 1.1.5.4); Gene id: TGME49_288500; Protein localisation: Mitochondrion; Localisation data source: Apiloc; Previous publication
- Oxoglutarate dehydrogenase E1 subunit (part of oxoglutarate dehydrogenase complex); EC Number: 1.2.4.2; Gene id: TGME49_244200; Protein localisation: Mitochondrion; Localisation data source: Previous publication
- Succinate dehydrogenase; EC Number: 1.3.99.1; Gene id: TGME49_215280; Protein localisation: Mitochondrion; Localisation data source: Previous publication
- Succinate dehydrogenase; EC Number: 1.3.99.1; Gene id: TGME49_215590; Protein localisation: Mitochondrion; Localisation data source: Previous publication
- Glutamate dehydrogenase; EC Number: 1.4.1.4; Gene id: TGME49_293180; Protein localisation: Cytosol; Localisation data source: Previous publication
- Dihydrolipoamide dehydrogenase (part of oxoglutarate dehydrogenase complex); EC Number: 1.8.1.4; Gene id: TGME49_206470; Protein localisation: Mitochondrion; Localisation data source: Apiloc; Previous publication
- Dihydrolipoamide S-succinyl transferase (part of oxoglutarate dehydrogenase complex); EC Number: 2.3.1.61; Gene id: TGME49_219550; Protein localisation: Mitochondrion; Localisation data source: Previous publication
- Citrate (si)-synthase; EC Number: 2.3.3.1; Gene id: TGME49_268890; Protein localisation: Mitochondrion; Localisation data source: Apiloc; Previous publication
- Citrate (si)-synthase; EC Number: 2.3.3.1; Gene id: TGME49_203110
- ATP-citrate synthase; EC Number: 2.3.3.8; Gene id: TGME49_223840
- Fumarate hydratase; EC Number: 4.2.1.2; Gene id: TGME49_267330; Protein localisation: Mitochondrion; Localisation data source: Previous publication
- Aconitate hydratase; EC Number: 4.2.1.3; Gene id: TGME49_226730; Protein localisation: Apicoplast; Mitochondrion; Localisation data source: Apiloc; Previous publication
- Succinate-CoA ligase; EC Number: 6.2.1.4; Gene id: TGME49_290600; Protein localisation: Mitochondrion; Localisation data source: Apiloc; Previous publication
- Succinate-CoA ligase; EC Number: 6.2.1.5; Gene id: TGME49_309752; Protein localisation: Mitochondrion; Localisation data source: Apiloc; Previous publication
- Mitochondrial carrier protein; EC Number: none; Gene id: TGME49_248950; Protein localisation: Mitochondrial inner membrane; Localisation data source: GO annotation
- Oxoglutarate/malate translocator; EC Number: none; Gene id: TGME49_274060; Protein localisation: Mitochondrial inner membrane; Localisation data source: Apiloc; GO annotation
- Amino acid transporter; EC Number: none; Gene id: TGME49_305470
- Acetyl-CoA transporter; EC Number: none; Gene id: TGME49_215940; Protein localisation: Plasma membrane; Localisation data source: Previous publication
